MNXR99087: Fatty-acyl-ACP hydrolase

Reaction: dodecanoate (MNXM402) + acyl carrier protein = Dodecanoyl-[acyl-carrier protein] (MNXM726234) + H2O (WATER)
Not balanced or not checked.
Compounds:
- dodecanoate (MNXM402; chebi:18262), C12H23O2, charge -1, SMILES CCCCCCCCCCCC(=O)[O-]
- acyl carrier protein (named as in the source reaction)
- Dodecanoyl-[acyl-carrier protein] (MNXM726234; keggC:C05223), C12H23OS*, charge 0, SMILES [*]SC(=O)CCCCCCCCCCC
- H2O (WATER; mnx:WATER), H2O, charge 0, SMILES [H]O[H]
EC numbers: 3.1.2.21 (dodecanoyl-[acyl-carrier-protein] hydrolase)

The same reaction in each source database:
- BiGG FA120ACPHi (Fatty-acyl-ACP hydrolase): Acyl carrier protein + Dodecanoate (n-C12:0) + H+ = Dodecanoyl-ACP (n-C12:0ACP) + H2O H2O
- BiGG FA120ACPHi_1 (Fatty-acyl-ACP hydrolase (n-C12:0)): Acyl carrier protein + Dodecanoate (n-C12:0) + H+ = Dodecanoyl-ACP (n-C12:0ACP) + H2O H2O
- SABIO-RK 3749: H2O + Dodecanoyl-[acyl-carrier protein] = Holo-[acyl-carrier protein] + Dodecanoate
